Statin Use Is Not Associated with Improved Progression Free Survival in Cetuximab Treated KRAS Mutant Metastatic Colorectal Cancer Patients: Results from the CAIRO2 Study
Statin Use Is Not Associated with Improved Progression Free Survival in Cetuximab Treated KRAS Mutant Metastatic Colorectal Cancer Patients: Results from the CAIRO2 Study. Lisanne L. Krens, et al. PLoS One. 2014;9(11):e112201. PMC4223044, F1

Mevalonate pathway causes prenylation of ras, N-glycosylation of EGFR and membrane and steroidsynthesis. Statins have inhibitory effects on the mevalonate pathway and thus on prenylation of k-ras. Abbreviations: Acetyl-CoA, Acetyl coenzyme A; EGFR, epidermal growth factor receptor; FTase, farnesyltransferase; GTase, geranylgeranyltransferase; HMG-CoA (reductase), 3-hydroxy-3-methyl-glutaryl-CoA reductase; -PP, -pyrophosphate.

Text mining of the figure suggests these Homo sapiens genes: HRAS, KRAS, EGFR, NRAS
